Regulator: ANXA1
Type: protein
Organism: Homo sapiens
Identifier: P04083
Protein name: Annexin A1

Targets:
1. ANXA1 up-regulates Apoptosis (phenotype) (indirect). PMID 17464329
2. ANXA1 up-regulates the activity of FPR1 by binding. PMID 15187149
3. ANXA1 up-regulates the activity of FPR2 by binding. PMID 15187149
4. ANXA1 up-regulates the activity of FPR3 by binding. PMID 15187149
5. ANXA1 increases the expression of IL1B by transcriptional regulation (indirect). PMID 27426034
6. ANXA1 increases the expression of IL6 by transcriptional regulation (indirect). PMID 27426034
7. ANXA1 increases the expression of TNF by transcriptional regulation (indirect). PMID 27426034